EC 1.1.1.145: 3beta-hydroxy-DELTA5-steroid dehydrogenase (BRENDA) (part 7 of 9)
Reaction: a 3beta-hydroxy-DELTA5-steroid + NAD+ = a 3-oxo-DELTA5-steroid + NADH + H+

Source tissue (continued):
- placenta (isozyme 3beta-HSD1); Homo sapiens [Thomas 2005]
- placenta (isozyme type 1); Homo sapiens [Thomas 2002b]
- prostate (3beta-Hydroxysteroid dehydrogenase protein is present in the glandular epithelia and endothelia of blood vessels without difference in distribution pattern between normal and hyperplastic prostate); Ovis aries [Yarim 2006]
- prostate cancer cell; Homo sapiens [Ando 2016]
- prostate gland; Homo sapiens [Zhu 2019]
- prostate tumor cell (isozyme 3beta-HSD1); Homo sapiens [Thomas 2005]
- sciatic nerve; Rattus norvegicus [Coirini 2003a, Coirini 2003b]
- sciatic nerve (expression analysis); Rattus norvegicus [Coirini 2003b]
- sebaceous gland; Mus musculus [Yamamura 2014]
- skin; Homo sapiens [Zhu 2019]
- skin (3beta-HSD I); Homo sapiens [Labrie 1992]
- skin (3betaHSD VI); Mus musculus [Abbaszade 1997]
- skin (in the skin, positive immunoreactivities to isoform Hsd3b6 are only seen in the sebaceous glands); Mus musculus [Yamamura 2014]
- telencephalon (in males, the highest transcript level is in telencephalon and hypothalamus); Heteropneustes fossilis [Mishra 2017]
- testis; Rattus norvegicus, Rhinella arenarum, Sus scrofa, Homo sapiens, Mus musculus [Ishii-Ohba 1987, Ishii-Ohba 1986, Spona 1983, Pozzi 2000, Hebert 1992, Nakajin 1994, Labrie 1992, Lorence 1991, McVey 2003, Qujeq 2002, Martin 2005, Nicolau-Solano 2006, Kim 2007, Lysiak 2009, Hu 2009]
- testis (3beta-HSD II); Homo sapiens [Thomas 1999, Labrie 1992]
- testis (3betaHSD I and VI); Mus musculus [Abbaszade 1997]
- testis (expression of hepatic but not testicular 3beta-hydroxysteroid dehydrogenase shows a negative relationship with the level of backfat androsterone); Sus scrofa [Nicolau-Solano 2007]
- testis (isoenzyme HSD3B2); Homo sapiens [Zhang 2019]
- testis (testes display intense immunoreactivities within the interstitial Leydig cells); Mus musculus [Yamamura 2014]
- testis 3betaHSD I and VI; Mus musculus [Clarke 1993]
- TM-3 cell; Mus musculus [Lysiak 2009]
- umbilical cord (in amnion epithelium immunoreactive 3betaHSD is found from first to third trimester and term); Homo sapiens [Riley 1992]
- uterine endometrium (HSDB1 transcript abundance in the endometrium and myometrium remain at the same level during the examined days of pregnancy. After luteolysis both endometrial and myometrial HSD3B1 expression wane); Sus scrofa [Wojciechowicz 2013]
- uterus (3betaHSD VI); Mus musculus [Abbaszade 1997]
- VCaP cell; Homo sapiens [Ando 2016]
- zona glomerulosa; Homo sapiens [Ota 2014]
- zona glomerulosa (isoform Hsd3b6 immunoreactivities within the adrenal gland are essentially confined to the zona glomerulosa cells, where aldosterone is produced); Mus musculus [Yamamura 2014]

Variants:
- disruption of gene Rv1106c abrogates bacterial cholesterol oxidation activity; Mycobacterium tuberculosis [Yang 2007]
- identification of 17 single nucleotide polymorphisms in isoforms Hsd3B1 and Hsd3B2. Analysis of polymorphism locations, alterations in nucleotide and amino acid sequences and frequencies of the polymorphisms. None of the polymorphisms alters cellular localization of the enzyme; Homo sapiens [Wang 2007]
- C111A (contrary to wild-type, presence of 2-mercaptoethanol does not decrease Km value for substrate and NAD+); Homo sapiens [Thomas 2007]
- C111S (contrary to wild-type, presence of 2-mercaptoethanol does not decrease Km value for substrate and NAD+); Homo sapiens [Thomas 2007]
- C72F (contrary to wild-type, presence of 2-mercaptoethanol does not decrease Km value for substrate and NAD+); Homo sapiens [Thomas 2007]
- C72S (contrary to wild-type, presence of 2-mercaptoethanol does not decrease Km value for substrate and NAD+); Homo sapiens [Thomas 2007]
- C83A (2-5fold increase in Km values); Homo sapiens [Thomas 2007]
- C83A (mutation produces fully active enzyme with elevated Km values for ligands); Homo sapiens [Zhu 2019]
- C83S (mutation in the active site abolishes the dehydrogenase and isomerase activities of the enzyme); Homo sapiens [Zhu 2019]
- C83S (no catalytic acitivity); Homo sapiens [Thomas 2007]
- C83S (similar to wild-type, presence of 2-mercaptoethanol results in 2.5fold decrease of Km values); Homo sapiens [Thomas 2007]
- D241N (39% of wild-type activity); Homo sapiens [Thomas 2004b]
- D257I (complete loss of dehydrogenase and isomerase activities); Homo sapiens [Zhu 2019]
- D257L (trace activity); Homo sapiens [Thomas 2004b]
- D258I (complete loss of dehydrogenase and isomerase activities); Homo sapiens [Zhu 2019]
- D258L (trace activity); Homo sapiens [Thomas 2004b]
- D265N (12% of wild-type activity); Homo sapiens [Thomas 2004b]
- D35A/K36R (double mutations cause conversion of the cofactor dependence from NAD+ to NADP+); Homo sapiens [Zhu 2019]
- D35A/K36R (the D35A/K36R mutant enzyme of 3beta-HSD1 has no measurable 3beta-HSD activity with NADH as the cofactor and now uses NADPH as the cofactor and NADH specificity of the wild-type 1 isomerase is completely lost); Homo sapiens [Zhao 2011]
- D36A/K37R (uses NADP+ as cofactor, no activity with NAD+); Homo sapiens [Thomas 2004b]
- D61N (D61N mutation produces a 1.3fold increase in Km for the dehydroepiandrosterone substrate, a 1.9fold increase in Km for NAD+ utilization by the 3beta-HSD activity and little change in isomerase kinetics for either substrate or cofactor); Homo sapiens [Thomas 2010]
- D61V (mutant shows no enzymatic activity); Homo sapiens [Thomas 2010]
- DELTA283-310 (cytosolic enzyme); Homo sapiens [Thomas 1999]
- E126L (site-directed mutagenesis, functional characterization); Homo sapiens [Pletnev 2006]
- E192A (the E192A mutation causes an 8.2fold increase in Km (dehydroepiandrosterone) and no change in the Km for NAD+); Homo sapiens [Thomas 2010]
- H154F (no activity); Homo sapiens [Thomas 2002b]
- H156Y (194% of wild-type activity); Homo sapiens [Thomas 2002b]
- H156Y (195% of wild-type activity); Homo sapiens [Thomas 2002a, Thomas 2004b]
- H156Y (5fold decrease in catalytic efficiency); Homo sapiens [Thomas 2011b]
- H156Y (site-directed mutagenesis of isozyme 1, construction of a chimeric Y154-P-H156-S-K158 motif of isozymes 1 and 2, the mutant shows altered kinetics compared to the wild-type isozyme 1, the kinetics are similar to those of isozyme 2); Homo sapiens [Thomas 2002b]
- H232A (site-directed mutagenesis, functional characterization); Homo sapiens [Pletnev 2006]
- K158Q (complete loss of dehydrogenase activity); Homo sapiens [Zhu 2019]
- K158Q (no activity); Homo sapiens [Thomas 2002a, Thomas 2002b, Thomas 2004b]
- K158Q (site-directed mutagenesis of isozyme 1, inactive mutant showing no 3beta-hydroxysteroid dehydrogenase activity, but reduced isomerase activity); Homo sapiens [Thomas 2002b]
- K273Q (no activity); Homo sapiens [Thomas 2002b, Thomas 2004b]
- K273Q (site-directed mutagenesis of isozyme 1, inactive mutant showing no 3beta-hydroxysteroid dehydrogenase activity, but reduced isomerase activity); Homo sapiens [Thomas 2002b]
- L341P (mutation in HSD3B2 gene identified in neonate with classical 3beta-hydroxysteroid dehydrogenase type II deficiency and under-virilization. About 6% of wild-type activity, putative structural alteration in protein); Homo sapiens [Welzel 2008]
- M187T (the 3beta-HSD1 mutant shows 16fold lower affinity inhibition by trilostane compared to the wild type enzyme, and produces a 2.2fold decrease in the Km value for the NAD+ utilization by of 3beta-HSD1 and a 9.2fold decrease in the Km measured for NADH); Homo sapiens [Thomas 2008]
- N100A (site-directed mutagenesis, functional characterization); Homo sapiens [Pletnev 2006]
- N100S (site-directed mutagenesis, functional characterization); Homo sapiens [Pletnev 2006]
- N323L (site-directed mutagenesis, functional characterization); Homo sapiens [Pletnev 2006]
- Q105M (site-directed mutagenesis of isozyme 1, the mutants show altered kinetics compared to the wild-type isozymes); Homo sapiens [Thomas 2005]
- Q105M (site-directed mutagenesis of isozyme 2, the mutants show altered kinetics compared to the wild-type isozymes); Homo sapiens [Thomas 2005]
- Q105M1 (5fold decrease in catalytic efficiency); Homo sapiens [Thomas 2011b]
- Q105M1 (mutant retains the lower affinity profile of inhibition by epostane that is observed with wild-type 3beta-HSD2); Homo sapiens [Thomas 2011b]
- Q240R (site-directed mutagenesis of isozyme 1, the mutant shows altered kinetics compared to the wild-type isozyme); Homo sapiens [Thomas 2005]
- R195P (16-cyano-17-keto-trilostane inhibits the chimeric R195P-1 mutant of the enzyme (3beta-HSD1) with a noncompetitive mode compared to competitive inhibition of the wild-type enzyme (3beta-HSD1)); Homo sapiens [Pham 2017]
- R195P (R195P mutation shifts the high-affinity, competitive inhibition profile of 3beta-HSD1 to a low-affinity (Ki= 2.56 microM), noncompetitive inhibition profile. R195P mutant has a 10.4fold higher Km value for 16beta-hydroxy-dehydroepiandrosterone compared to wild-type 3beta-HSD1. Km values for 16alpha-hydroxy-dehydroepiandrosterone and dehydroepiandrosterone are also inreased compared to wild-type (kcat values are decreased compared to wild-type)); Homo sapiens [Thomas 2010]
- R195P (mutation of isoform 3betaHSD1 to corresponding residue in isoform 3betaHSD2. Mutation shifts the dehydroepiandrosterone substrate kinetics to the lower affinity profile of isoform 3beta-HSD2); Homo sapiens [Thomas 2011b]
- R195P (mutation of isoform 3betaHSD2 to corresponding residue in isoform 3betaHSD1. Mutation shifts the dehydroepiandrosterone substrate kinetics to the higher affinity profile of isoform 3beta-HSD1); Homo sapiens [Thomas 2011b]
- R195R (the P195R mutation shifts the low-affinity, noncompetitive inhibition profile of 3beta-HSD2 to a high affinity (Ki= 0.19 microM), competitive inhibition profile. The P195R mutant has a 12.2fold lower Km value for 16beta-hydroxy-dehydroepiandrosterone compared to wild-type 3beta-HSD2. The coenzyme values measured for P195R mutant are similar to those measured for wildtype 3beta-HSD2); Homo sapiens [Thomas 2010]
- R240Q (site-directed mutagenesis of isozyme 2, the mutant shows altered kinetics compared to the wild-type isozyme); Homo sapiens [Thomas 2005]
- R335stop (mutation in HSD3B2 gene identified in neonate with classical 3beta-hydroxysteroid dehydrogenase type II deficiency and under-virilization. No conversion of pregnenolone or dehydroepiandrosterone); Homo sapiens [Welzel 2008]
- S123A (24% of wild-type 3beta-HSD1 activity); Homo sapiens [Thomas 2004a]
- S124A (complete loss of dehydrogenase activity); Homo sapiens [Zhu 2019]
- S124A (no detectable 3beta-HSD1 activity); Homo sapiens [Thomas 2004a]
- S124T (mutant shows activity similar to the wild type enzyme); Homo sapiens [Thomas 2008]
- S194G (16-cyano-17-keto-trilostane and trilostane inhibits the chimeric S194G-1 mutant of the enzyme (3beta-HSD1) with a noncompetitive mode compared to competitive inhibition of the wild-type enzyme (3beta-HSD1)); Homo sapiens [Pham 2017]
- S322A (site-directed mutagenesis, functional characterization); Homo sapiens [Pletnev 2006]
- T177N (significantly improved stability at cold temperature, presence of NAD+ is required for complete stability at 0°C); Homo sapiens [Matsunaga 2008]
- T8A (mutant shows almost similar kinetic values as wild-type); Homo sapiens [Thomas 2010]
- W355stop (mutation in HSD3B2 gene identified in neonate with classical 3beta-hydroxysteroid dehydrogenase type II deficiency and under-virilization. No conversion of pregnenolone or dehydroepiandrosterone); Homo sapiens [Welzel 2008]
- Y154F (complete loss of dehydrogenase activity); Homo sapiens [Zhu 2019]
- Y154F (no activity); Homo sapiens [Thomas 2002a, Thomas 2004b]
- Y154F (site-directed mutagenesis of isozyme 1, inactive mutant showing no 3beta-hydroxysteroid dehydrogenase activity, but reduced isomerase activity); Homo sapiens [Thomas 2002b]
- Y269S (no activity); Homo sapiens [Thomas 2002b, Thomas 2004b]
- Y269S (site-directed mutagenesis of isozyme 1, inactive mutant showing no 3beta-hydroxysteroid dehydrogenase activity, but reduced isomerase activity); Homo sapiens [Thomas 2002b]

Subunits:
- 42000, SDS-PAGE; Homo sapiens [Thomas 2001]
- x * 28561, calculated; Digitalis lanata [Herl 2007]
- x * 29000, SDS-PAGE; Digitalis lanata [Finsterbusch 1999]
- x * 36000, SDS-PAGE; Sus scrofa [Furster 1996]
- x * 40000, SDS-PAGE; Ovis aries [Ford 1974]
- x * 41000, SDS-PAGE; Bos taurus [Hiwatashi 1985]
- x * 41874, calculated from cDNA; Macaca mulatta [Simard 1991]
- x * 42000, SDS-PAGE, recombinant 3beta-HSD; Homo sapiens [Thomas 2004b]
- x * 45000, SDS-PAGE; Rattus norvegicus [Coirini 2003b]
- x * 46500-46800 SDS-PAGE; Rattus norvegicus [Ishii-Ohba 1987, Ishii-Ohba 1986]
- dimer (three-dimensional structure modeling of enzyme in ternary complex with NAD+ and androstenedione using crystals structures of enzymes from other organisms, substrate binding and active site residue determination, overview); Homo sapiens [Pletnev 2006]
- monomer (1 * 31000, SDS-PAGE); Sus scrofa [Nakajin 1994]

Molecular weight:
- 28000 Da (gel filtration); Sus scrofa [Nakajin 1994]
- 28561 Da (x * 28561, calculated); Digitalis lanata [Herl 2007]
- 29000 Da (x * 29000, SDS-PAGE); Digitalis lanata [Finsterbusch 1999]
- 300000 Da (gel filtration of Triton X-100 solubilized enzyme); Ovis aries [Ford 1974]
- 31000 Da (1 * 31000, SDS-PAGE); Sus scrofa [Nakajin 1994]
- 36000 Da (x * 36000, SDS-PAGE); Sus scrofa [Furster 1996]
- 40000 Da (x * 40000, SDS-PAGE); Ovis aries [Ford 1974]
- 41000 Da (x * 41000, SDS-PAGE); Bos taurus [Hiwatashi 1985]
- 41874 Da (x * 41874, calculated from cDNA); Macaca mulatta [Simard 1991]
- 42000 Da (42000, SDS-PAGE); Homo sapiens [Thomas 2001]
- 42000 Da (SDS-PAGE); Homo sapiens [Thomas 2008, Thomas 2009, Rajapaksha 2011, Prasad 2012, Thomas 2010]
- 42000 Da (x * 42000, SDS-PAGE, recombinant 3beta-HSD); Homo sapiens [Thomas 2004b]
- 42800 Da (calculated from sequence); Bufo gargarizans [Xu 2018]
- 45000 Da (x * 45000, SDS-PAGE); Rattus norvegicus [Coirini 2003b]

pH optimum:
- 4.5 (peak 3betaHSD2 activity at pH 4.5 with 2fold more progesterone synthesized at pH 4.5 than at pH 3.5 and 7.4); Homo sapiens [Prasad 2012]
- 5.5 (dimethyl-2-oxoglutarate reductase activity); Homo sapiens [Matsunaga 2008]
- 6.5-10 (broad, S-1-tetralol dehydrogenase activity); Homo sapiens [Matsunaga 2008]
- 7.2; Bos taurus [Cheatum 1966]
- 7.25; Rattus norvegicus [Qujeq 2002]
- 7.4 (assay at); Homo sapiens, Sus scrofa [Thomas 2002b, Thomas 2005, Nicolau-Solano 2006, Thomas 2010]
- 7.5; Streptomyces griseocarneus [Kerenyi 1975]
- 7.5 (assay at); Rattus norvegicus [McVey 2003]
- 7.8-8.5; Bos taurus [Hiwatashi 1985]
- 8.5 (assay at); Mycobacterium tuberculosis [Thomas 2011a]
- 8.5 (recombinant enzyme); Bufo gargarizans [Xu 2018]
- 8.5-9.5; Mycobacterium tuberculosis [Yang 2007]
- 9 (assay at); Pseudomonas sp. [Shikita 1979]
- 9.5; Homo sapiens [Rabe 1982]
- 9.7; Homo sapiens [Thomas 2002b, Thomas 2004a]

pH range:
- metabolic conversion assays indicate peak 3betaHSD2 activity at pH 4.5 with 2fold more progesterone synthesized at pH 4.5 than at pH 3.5 and 7.4. Increasing the 3betaSD2 concentration from 1 to 40 microg results in a 7fold increase in progesterone at pH 4.5, but no change at pH 7.4. At pH 4-5, 3betaHSD2 takes on a molten globule conformation that promotes the dual functionality of the enzyme, i.e. 3 beta-hydroxysteroid dehydrogenase and Delta 5->4-isomerase activity; Homo sapiens [Prasad 2012]
- 2-12 (approx. 50% of maximal activity at pH 4.0 and pH 10.0); Rattus norvegicus [Qujeq 2002]
- 6.5-10 (pH 6.5: about 55% of maximal activity, pH 10.0: about 45% of maximal activity); Bufo gargarizans [Xu 2018]
- 6.8-9; Bos taurus [Cheatum 1966]
- 7.4 (52% of maximal activity); Homo sapiens [Thomas 2002b]
- 7.4-9.7 (37% of maximal activity at pH 7.4); Homo sapiens [Thomas 2004a]
- 7.4-9.7 (structure motif-dependent pH dependence, overview); Homo sapiens [Thomas 2002b]

References:
[Ford 1974] Ford, H.C.; Engel, L.L. Purification and properties of the DELTA5-3-beta-hydroxysteroid dehydrogenase-isomerase system of sheep adrenal cortical microsomes (1974), J. Biol. Chem., 249, 1363-1368.
[Simard 1991] Simard, J.; Melner, M.H.; Breton, N.; Low, K.G.; Zhao, H.F.; Periman, L.M.; Labrie, F. Characterization of macaque 3beta-hydroxy-5-ene steroid dehydrogenase/DELTA5-DELTA4-isomerase: structure and expression in steroidogenic and peripheral tissues in primate (1991), Mol. Cell. Endocrinol., 75, 101-110.
[Hiwatashi 1985] Hiwatashi, A.; Hamamoto, I.; Ichikawa, Y. Purification and kinetic properties of 3beta-hydroxysteroid dehydrogenase from bovine adrenocortical microsomes (1985), J. Biochem., 98, 1519-1526.
[Shikita 1979] Shikita, M.; Talalay, P. Preparation of highly purified 3alpha- and 3beta-hydroxysteroid dehydrogenases from Pseudomonas sp (1979), Anal. Biochem., 95, 286-292.
[Rabe 1982] Rabe, T.; Brandstetter, K.; Kellermann, J.; Runnebaum, B. Partial characterization of placental 3beta-hydroxysteroid dehydrogenase (EC 1.1.1.145), delta 4-5isomerase (EC 5.3.3.1) in human term placental mitochondria (1982), J. Steroid Biochem., 17, 427-433.
[Cheatum 1966] Cheatum, S.G.; Warren, J.C. Purification and properties of 3-beta-hydroxysteroid dehydrogenase and delta-5-3-ketosteroid isomerase from bovine corpora lutea (1966), Biochim. Biophys. Acta, 122, 1-13.
[Ishii-Ohba 1987] Ishii-Ohba, H.; Inano, H.; Bunichi, T. Testicular and adrenal 3beta-hydroxy-5-ene-steroid dehydrogenase and 5-ene-4-ene isomerase (1987), J. Steroid Biochem., 27, 775-779.
[Ishii-Ohba 1986] Ishii-Ohba, H.; Inano, H.; Tamaoki, B. Purification and properties of testicular 3beta-hydroxy-5-ene-steroid dehydrogenase and 5-ene-4-ene isomerase (1986), J. Steroid Biochem., 25, 555-560.
[Spona 1983] Spona, J. Differences in inhibition by various steroids of rat testis and Pseudomonas testosteroni DELTA5-3beta-hydroxysteroid dehydrogenase (1983), Endocrinol. Exp., 17, 107-118.
[Kerenyi 1975] Kerenyi, G.; Szentirmai, A.; Natonek, M. Properties of delta5-3beta-hydroxysteroid oxidoreductase isolated from Streptomyces griseocarneus (1975), Acta Microbiol. Acad. Sci. Hung., 22, 487-496.
[Pozzi 2000] Pozzi, A.G.; Canosa, L.F.; Calvo, J.C.; Ceballos, N.R. Kinetic properties of microsomal 3beta hydroxysteroid dehydrogenase-isomerase from the testis of Bufo arenarum H (2000), J. Steroid Biochem. Mol. Biol., 73, 257-264.
[Clarke 1993] Clarke, T.R.; Bain, P.A.; Sha, L.; Payne, A.H. Enzyme characteristics of two distinct forms of mouse 3beta-hydroxysteroid dehydrogenase/DELTA5-DELTA4-isomerase complementary deoxyribonucleic acids expressed in COS-1 cells (1993), Endocrinology, 132, 1971-1976.
[Abbaszade 1997] Abbaszade, I.G.; Arensburg, J.; Park, C.H.; Kasa-Vubu, J.Z.; Orly, J.; Payne, A.H. Isolation of a new mouse 3beta-hydroxysteroid dehydrogenase isoform, 3beta-HSD VI, expressed during early pregnancy (1997), Endocrinology, 138, 1392-1399.
[Thomas 2001] Thomas, J.L.; Mason, J.I.; Blanco, G.; Veisaga, M.L. The engineered, cytosolic form of human type I 3beta-hydroxysteroid dehydrogenase/isomerase: purification, characterization and crystallization (2001), J. Mol. Endocrinol., 27, 77-83.
[Thomas 1999] Thomas, J.L.; Evans, B.W.; Blanco, G.; Mason, J.I.; Strickler, R.C. Creation of a fully active, cytosolic form of human type I 3beta-hydroxysteroid dehydrogenase/isomerase by the deletion of a membrane-spanning domain (1999), J. Mol. Endocrinol., 23, 231-239.
[Riley 1992] Riley, S.C.; Dupont, E.; Walton, J.C.; Luu-The, V.; Labrie, F.; Pelletier, G.; Challis, J.R. Immunohistochemical localization of 3beta-hydroxy-5-ene-steroid dehydrogenase/DELTA5-DELTA4 isomerase in human placenta and fetal membranes throughout gestation (1992), J. Clin. Endocrinol., 75, 956-961.
[Furster 1996] Furster, C.; Zhang, J.; Toll, A. Purification of a 3beta-hydroxy-D5-C27-steroid dehydrogenase from pig liver microsomes active in major and alternative pathways of bile acid biosynthesis (1996), J. Biol. Chem., 271, 20903-20907.
[Hebert 1992] Hebert, P.; Cooke, G.M. Kinetic evidence for separate 3beta-hydroxysteroid dehydrogenase-isomerases in androgen and 16-androstene biosynthetic pathways in the pig testis (1992), J. Steroid Biochem. Mol. Biol., 42, 901-910.
[Nakajin 1994] Nakajin, S.; Ishii, A.; Shinoda, M. Purification and characterization of 5alpha-dihydrotestosterone 3beta-hydroxysteroid dehydrogenase from mature pig testicular cytosol (1994), Biol. Pharm. Bull., 17, 1155-1160.
[Labrie 1992] Labrie, F.; Simard, J.; Luu-The, V.; Pelletier, G.; Belanger, A.; Lachance, Y.; Zhao, H.F.; Labrie, C.; Breton, N.; de Launoit, Y.; et al. Structure and tissue-specific expression of 3beta-hydroxysteroid dehydrogenase/5-ene-4-ene isomerase genes in human and rat classical and peripheral steroidogenic tissues (1992), J. Steroid Biochem. Mol. Biol., 41, 421-435.
[Lorence 1991] Lorence, M.C.; Naville, D.; Graham-Lorence, S.E.; Mack, S.O.; Murry, B.A.; Trant, J.M.; Mason, J.I. 3beta-Hydroxysteroid dehydrogenase/DELTA 5-4-isomerase expression in rat and characterization of the testis isoform (1991), Mol. Cell. Endocrinol., 80, 21-31.
[Finsterbusch 1999] Finsterbusch, A.; Lindemann, P.; Grimm, R.; Eckerskorn, C.; Luckner, M. DELTA5-3beta-Hydroxysteroid dehydrogenase from Digitalis lanata Ehrh. - a multifunctional enzyme in steroid metabolism? (1999), Planta, 209, 478-486.
[Thomas 2002a] Thomas, J.L.; Mason, J.I.; Brandt, S.; Norris, W. Differences in substrate and inhibitor kinetics of human type 1 and type 2 3beta-hydroxysteroid dehydrogenase are explained by the type 1 mutant, H156Y (2002), Endocr. Res., 28, 471-475.
[Thomas 2002b] Thomas, J.L.; Mason, J.I.; Brandt, S.; Spencer, B.R., Jr.; Norris, W. Structure/function relationships responsible for the kinetic differences between human type 1 and type 2 3beta-hydroxysteroid dehydrogenase and for the catalysis of the type 1 activity (2002), J. Biol. Chem., 277, 42795-42801.
[Thomas 2004a] Thomas, J.L.; Duax, W.L.; Addlagatta, A.; Scaccia, L.A.; Frizzell, K.A.; Carloni, S.B. Serine 124 completes the Tyr, Lys and Ser triad responsible for the catalysis of human type 1 3beta-hydroxysteroid dehydrogenase (2004), J. Mol. Endocrinol., 33, 253-261.
[Coirini 2003a] Coirini, H.; Gouezou, M.; Delespierre, B.; Liere, P.; Pianos, A.; Eychenne, B.; Schumacher, M.; Guennoun, R. Characterization and regulation of the 3beta-hydroxysteroid dehydrogenase isomerase enzyme in the rat sciatic nerve (2003), J. Neurochem., 84, 119-126.
[Coirini 2003b] Coirini, H.; Gouezou, M.; Delespierre, B.; Schumacher, M.; Guennoun, R. 3 beta-hydroxysteroid dehydrogenase isomerase (3beta-HSD) activity in the rat sciatic nerve: kinetic analysis and regulation by steroids (2003), J. Steroid Biochem. Mol. Biol., 85, 89-94.
[McVey 2003] McVey, M.J.; Cooke, G.M. Inhibition of rat testis microsomal 3b-hydroxysteroid dehydrogenase activity by tributyltin (2003), J. Steroid Biochem. Mol. Biol., 86, 99-105.
[Thomas 2004b] Thomas, J.L.; Duax, W.L.; Addlagatta, A.; Kacsoh, B.; Brandt, S.E.; Norris, W.B. Structure/function aspects of human 3beta-hydroxysteroid dehydrogenase (2004), Mol. Cell. Endocrinol., 215, 73-82.
[Qujeq 2002] Qujeq, D. Development of a quantitative assay method for 3 beta-hydroxy-DELTA 5-steroid dehydrogenase in the rat testis (2002), Steroids, 67, 1071-1077.
[Thomas 2005] Thomas, J.L.; Boswell, E.L.; Scaccia, L.A.; Pletnev, V.; Umland, T.C. Identification of key amino acids responsible for the substantially higher affinities of human type 1 3beta-hydroxysteroid dehydrogenase/isomerase (3b-HSD1) for substrates, coenzymes, and inhibitors relative to human 3b-HSD2 (2005), J. Biol. Chem., 280, 21321-21328.
[Martin 2005] Martin, L.J.; Tremblay, J.J. The human 3beta-hydroxysteroid dehydrogenase/DELTA5-DELTA4 isomerase type 2 promoter is a novel target for the immediate early orphan nuclear receptor Nur77 in steroidogenic cells (2005), Endocrinology, 146, 861-869.
[Nicolau-Solano 2006] Nicolau-Solano, S.I.; McGivan, J.D.; Whittington, F.M.; Nieuwhof, G.J.; Wood, J.D.; Doran, O. Relationship between the expression of hepatic but not testicular 3beta-hydroxysteroid dehydrogenase with androstenone deposition in pig adipose tissue (2006), J. Anim. Sci., 84, 2809-2817.
[Pletnev 2006] Pletnev, V.Z.; Thomas, J.L.; Rhaney, F.L.; Holt, L.S.; Scaccia, L.A.; Umland, T.C.; Duax, W.L. Rational proteomics V: structure-based mutagenesis has revealed key residues responsible for substrate recognition and catalysis by the dehydrogenase and isomerase activities in human 3beta-hydroxysteroid dehydrogenase/isomerase type 1 (2006), J. Steroid Biochem. Mol. Biol., 101, 50-60.
[Nicolau-Solano 2007] Nicolau-Solano, S.I.; Whittington, F.M.; Wood, J.D.; Doran, O. Relationship between carcass weight, adipose tissue androstenone level and expression of the hepatic 3beta -hydroxysteroid dehydrogenase in entire commercial pigs (2007), Animal, 1, 1053-1059.
[Matsunaga 2008] Matsunaga, T.; Endo, S.; Maeda, S.; Ishikura, S.; Tajima, K.; Tanaka, N.; Nakamura, K.T.; Imamura, Y.; Hara, A. Characterization of human DHRS4: An inducible short-chain dehydrogenase/reductase enzyme with 3beta-hydroxysteroid dehydrogenase activity (2008), Arch. Biochem. Biophys., 477, 339-347.
[Yang 2007] Yang, X.; Dubnau, E.; Smith, I.; Sampson, N.S. Rv1106c from Mycobacterium tuberculosis is a 3beta-hydroxysteroid dehydrogenase (2007), Biochemistry, 46, 9058-9067.
[Yarim 2006] Yarim, M.; Karahan, S.; Kabakci, N.; Atmaca, T. Immunolocalization of 3beta-hydroxysteroid dehydrogenase in normal and hyperplastic ram prostates (2006), Domest. Anim. Endocrinol., 30, 17-27.
[Welzel 2008] Welzel, M.; Wuestemann, N.; Simic-Schleicher, G.; Doerr, H.G.; Schulze, E.; Shaikh, G.; Clayton, P.; Groetzinger, J.; Holterhus, P.M.; Riepe, F.G. Carboxyl-terminal mutations in 3beta-hydroxysteroid dehydrogenase type II cause severe salt-wasting congenital adrenal hyperplasia (2008), J. Clin. Endocrinol. Metab., 93, 1418-1425.
[Kim 2007] Kim, H.H.; Kwak, D.H.; Yon, J.M.; Baek, I.J.; Lee, S.R.; Lee, J.E.; Nahm, S.S.; Jeong, J.H.; Lee, B.J.; Yun, Y.W.; Nam, S.Y. Differential expression of 3beta-hydroxysteroid dehydrogenase mRNA in rat testes exposed to endocrine disruptors (2007), J. Reprod. Dev., 53, 465-471.
[Thomas 2007] Thomas, J.L.; Huether, R.; Mack, V.L.; Scaccia, L.A.; Stoner, R.C.; Duax, W.L. Structure/function of human type 1 3beta-hydroxysteroid dehydrogenase: An intrasubunit disulfide bond in the Rossmann-fold domain and a Cys residue in the active site are critical for substrate and coenzyme utilization (2007), J. Steroid Biochem. Mol. Biol., 107, 80-87.
[Wang 2007] Wang, L.; Salavaggione, E.; Pelleymounter, L.; Eckloff, B.; Wieben, E.; Weinshilboum, R. Human 3beta-hydroxysteroid dehydrogenase types 1 and 2: Gene sequence variation and functional genomics (2007), J. Steroid Biochem. Mol. Biol., 107, 88-99.
[Herl 2007] Herl, V.; Frankenstein, J.; Meitinger, N.; Mueller-Uri, F.; Kreis, W. Delta5-3beta-hydroxysteroid dehydrogenase (3betaHSD) from Digitalis lanata. Heterologous expression and characterisation of the recombinant enzyme (2007), Planta Med., 73, 704-710.
[Thomas 2008] Thomas, J.L.; Mack, V.L.; Glow, J.A.; Moshkelani, D.; Terrell, J.R.; Bucholtz, K.M. Structure/function of the inhibition of human 3beta-hydroxysteroid dehydrogenase type 1 and type 2 by trilostane (2008), J. Steroid Biochem. Mol. Biol., 111, 66-73.
[Lysiak 2009] Lysiak, J.J.; Kirby, J.L.; Tremblay, J.J.; Woodson, R.I.; Reardon, M.A.; Palmer, L.A.; Turner, T.T. Hypoxia-inducible factor-1alpha is constitutively expressed in murine Leydig cells and regulates 3beta-hydroxysteroid dehydrogenase type 1 promoter activity (2009), J. Androl., 30, 146-156.
[Hu 2009] Hu, G.X.; Zhou, H.Y.; Li, X.W.; Chen, B.B.; Xiao, Y.C.; Lian, Q.Q.; Liang, G.; Kim, H.H.; Zheng, Z.Q.; Hardy, D.O.; Ge, R.S. The (+)- and (-)-gossypols potently inhibit both 3beta-hydroxysteroid dehydrogenase and 17beta-hydroxysteroid dehydrogenase 3 in human and rat testes (2009), J. Steroid Biochem. Mol. Biol., 115, 14-19.
[Thomas 2009] Thomas, J.L.; Bucholtz, K.M.; Sun, J.; Mack, V.L.; Kacsoh, B. Structural basis for the selective inhibition of human 3beta-hydroxysteroid dehydrogenase 1 in human breast tumor MCF-7 cells (2009), Mol. Cell. Endocrinol., 301, 174-182.
[Rajapaksha 2011] Rajapaksha, M.; Thomas, J.L.; Streeter, M.; Prasad, M.; Whittal, R.M.; Bell, J.D.; Bose, H.S. Lipid-mediated unfolding of 3beta-hydroxysteroid dehydrogenase 2 is essential for steroidogenic activity (2011), Biochemistry, 50, 11015-11024.
[Thomas 2011a] Thomas, S.T.; Yang, X.; Sampson, N.S. Inhibition of the M. tuberculosis 3beta-hydroxysteroid dehydrogenase by azasteroids (2011), Bioorg. Med. Chem. Lett., 21, 2216-2219.
[Prasad 2012] Prasad, M.; Thomas, J.L.; Whittal, R.M.; Bose, H.S. Mitochondrial 3beta-hydroxysteroid dehydrogenase enzyme activity requires reversible pH-dependent conformational change at the intermembrane space (2012), J. Biol. Chem., 287, 9534-9546.
[Zhao 2011] Zhao, Y.; Xiao, J. Homology modeling and molecular dynamics simulation studies of human type 1 3beta-hydroxysteroid dehydrogenase: Toward the understanding of cofactor specificity (2011), J. Comput. Chem., 32, 33-42.
[Wojciechowicz 2013] Wojciechowicz, B.; Kotwica, G.; Kolakowska, J.; Franczak, A. The activity and localization of 3beta-hydroxysteroid dehydrogenase/DELTA(5)-DELTA(4) isomerase and release of androstenedione and progesterone by uterine tissues during early pregnancy and the estrous cycle in pigs (2013), J. Reprod. Dev., 59, 49-58.
[Thomas 2010] Thomas, J.L.; Mack, V.L.; Sun, J.; Terrell, J.R.; Bucholtz, K.M. The functions of key residues in the inhibitor, substrate and cofactor sites of human 3beta-hydroxysteroid dehydrogenase type 1 are validated by mutagenesis (2010), J. Steroid Biochem. Mol. Biol., 120, 192-199.
[Thomas 2011b] Thomas, J.; Bucholtz, K.; Kacsoh, B. Selective inhibition of human 3beta-hydroxysteroid dehydrogenase type 1 as a potential treatment for breast cancer (2011), J. Steroid Biochem. Mol. Biol., 125, 57-65.
[Mishra 2017] Mishra, S.; Chaube, R. Distribution and localization of 3beta-hydroxysteroid dehydrogenase (3beta-HSD) in the brain and its regions of the catfish Heteropneustes fossilis (2017), Gen. Comp. Endocrinol., 241, 80-88.
[Ota 2014] Ota, T.; Doi, M.; Yamazaki, F.; Yarimizu, D.; Okada, K.; Murai, I.; Hayashi, H.; Kunisue, S.; Nakagawa, Y.; Okamura, H. Angiotensin II triggers expression of the adrenal gland zona glomerulosa-specific 3beta-hydroxysteroid dehydrogenase isoenzyme through de novo protein synthesis of the orphan nuclear receptors NGFIB and NURR1 (2014), Mol. Cell. Biol., 34, 3880-3894.
[Yamamura 2014] Yamamura, K.; Doi, M.; Hayashi, H.; Ota, T.; Murai, I.; Hotta, Y.; Komatsu, R.; Okamura, H. Immunolocalization of murine type VI 3beta-hydroxysteroid dehydrogenase in the adrenal gland, testis, skin, and placenta (2014), Mol. Cell. Endocrinol., 382, 131-138.
[Ando 2016] Ando, T.; Nishiyama, T.; Takizawa, I.; Ishizaki, F.; Miyashiro, Y.; Takeda, K.; Hara, N.; Tomita, Y. Dihydrotestosterone synthesis pathways from inactive androgen 5alpha-androstane-3beta,17beta-diol in prostate cancer cells: Inhibition of intratumoural 3beta-hydroxysteroid dehydrogenase activities by abiraterone (2016), Sci. Rep., 6, 32198.
[Zhang 2019] Zhang, S.; Mo, J.; Wang, Y.; Ni, C.; Li, X.; Zhu, Q.; Ge, R.S. Endocrine disruptors of inhibiting testicular 3beta-hydroxysteroid dehydrogenase (2019), Chem. Biol. Interact., 303, 90-97 .
[Xu 2018] Xu, D.; Wu, M.; Li, X.; Xia, M.; Liu, D.; Dai, Y.; Yu, Q.; Wu, B.; Wang, D. Cloning, prokaryotic expression and function of the Bufo bufo gargarizans 3beta-hydroxysteroid dehydrogenase (3betaHSD) gene (2018), Int. J. Biol. Macromol., 120, 673-682 .
[Pham 2017] Pham, J.H.; Will, C.M.; Mack, V.L.; Halbert, M.; Conner, E.A.; Bucholtz, K.M.; Thomas, J.L. Structure-function relationships for the selective inhibition of human 3beta-hydroxysteroid dehydrogenase type 1 by a novel androgen analog (2017), J. Steroid Biochem. Mol. Biol., 174, 257-264 .
[Zhu 2019] Zhu, Q.; Pan, P.; Chen, X.; Wang, Y.; Zhang, S.; Mo, J.; Li, X.; Ge, R.S. Human placental 3beta-hydroxysteroid dehydrogenase/steroid ?5,4-isomerase 1 Identity, regulation and environmental inhibitors (2019), Toxicology, 425, 152253 .